Nqo2: innate immunity interactions
Curated in InnateDB. Organism: Mus musculus.

Nqo2 interacts with Cebpa (physical association). anti bait coimmunoprecipitation, bone marrow, PMID 24142791